Organism: Aspergillus flavus (strain ATCC 200026 / FGSC A1120 / IAM 13836 / NRRL 3357 / JCM 12722 / SRRC 167)

Sub-pathway: L-ornithine and N-acetyl-L-glutamate from L-glutamate and N(2)-acetyl-L-ornithine (cyclic)
Step 1 of 1: Arginine biosynthesis bifunctional protein ArgJ, mitochondrial, gene AFLA_061910, UniProt B8NEJ3, EC 2.3.1.35, 2.3.1.1
  N(2)-acetyl-L-ornithine + L-glutamate = N-acetyl-L-glutamate + L-ornithine [RHEA:15349]
  L-glutamate + acetyl-CoA = N-acetyl-L-glutamate + CoA + H(+) [RHEA:24292]
  Location: Mitochondrion matrix
  Evidence for the pathway: by sequence model

Sub-pathway: N(2)-acetyl-L-ornithine from L-glutamate
Step 1 of 4: Arginine biosynthesis bifunctional protein ArgJ, mitochondrial, gene AFLA_061910, UniProt B8NEJ3, EC 2.3.1.35, 2.3.1.1
  N(2)-acetyl-L-ornithine + L-glutamate = N-acetyl-L-glutamate + L-ornithine [RHEA:15349]
  L-glutamate + acetyl-CoA = N-acetyl-L-glutamate + CoA + H(+) [RHEA:24292]
  Location: Mitochondrion matrix
  Evidence for the pathway: by sequence model
Step 1 of 4: Amino-acid acetyltransferase, mitochondrial, gene arg2, UniProt B8NG97, EC 2.3.1.1
  L-glutamate + acetyl-CoA = N-acetyl-L-glutamate + CoA + H(+) [RHEA:24292]
  Location: Mitochondrion

Pathway: L-arginine biosynthesis (amino-acid biosynthesis) in Aspergillus flavus (strain ATCC 200026 / FGSC A1120 / IAM 13836 / NRRL 3357 / JCM 12722 / SRRC 167).
